# 23S rRNA (uracil1939-C5)-methyltransferase
EC 2.1.1.190
Class: Transferases > Transferring one-carbon groups > Methyltransferases
Systematic name: S-adenosyl-L-methionine:23S rRNA (uracil1939-C5)-methyltransferase
Also called: RumA; RNA uridine methyltransferase A; YgcA

[Reaction]
S-adenosyl-L-methionine + uracil1939 in 23S rRNA = S-adenosyl-L-homocysteine + 5-methyluracil1939 in 23S rRNA

[Substrates]
S-adenosyl-L-methionine; uracil1939 in 23S rRNA

[Products]
S-adenosyl-L-homocysteine; 5-methyluracil1939 in 23S rRNA

[Comment]
The enzyme specifically methylates uracil1939 at C5 in 23S rRNA [1]. The enzyme contains an [4Fe-4S] cluster coordinated by four conserved cysteine residues [2].

[Orthologs]
23S rRNA (uracil1939-C5)-methyltransferase (rumA, K03215): E. coli rlmD

[History]
EC 2.1.1.190 created 2010

[References]
Agarwalla S et al. Characterization of the 23 S ribosomal RNA m5U1939 methyltransferase from Escherichia coli. J Biol Chem 277:8835-40 (2002) PMID:11779873
Lee TT et al. Crystal structure of RumA, an iron-sulfur cluster containing E. coli ribosomal RNA 5-methyluridine methyltransferase. Structure 12:397-407 (2004) PMID:15016356
Madsen CT et al. Identifying the methyltransferases for m(5)U747 and m(5)U1939 in 23S rRNA using MALDI mass spectrometry. Nucleic Acids Res 31:4738-46 (2003) PMID:12907714
Persaud C et al. Mutagenesis of the modified bases, m(5)U1939 and psi2504, in Escherichia coli 23S rRNA. Biochem Biophys Res Commun 392:223-7 (2010) PMID:20067766
Agarwalla S et al. Redox reactions of the iron-sulfur cluster in a ribosomal RNA methyltransferase, RumA: optical and EPR studies. J Biol Chem 279:34123-9 (2004) PMID:15181002
Lee TT et al. A unique RNA Fold in the RumA-RNA-cofactor ternary complex contributes to substrate selectivity and enzymatic function. Cell 120:599-611 (2005) PMID:15766524
